Escherichia coli serotype O:86 O antigen biosynthesis

Organisms with evidence: Bacillus subtilis subsp. subtilis str. 168, Escherichia coli str. K-12 substr. MG1655, Staphylococcus aureus, Bacillus spizizenii str. W23, Escherichia coli, Escherichia coli O157:H7, Escherichia coli O127:B8
Source: MetaCyc
The source copy stores no step order; order and directions below are inferred from shared metabolites.

Identifier: PWY-7290
Synonyms: α-D-galactosyl-(1→3)-α-L-fucosyl-(1→2)-β-D-galactosaminyl-(1→3)-N-acetyl-α-D-galactosaminyl-(1→3)-N-acetyl-α-D-galactosaminyl-diphospho-ditrans; octacis-undecaprenol biosynthesis; α-D-Gal-(1→3)-α-L-Fuc-(1→2)-β-D-Gal-(1→3)-α-D-GalNAc-(1→3)-α-D-GalNAc-diphospho-ditrans; octacis-undecaprenol biosynthesis
Pathway class: O-Antigen Biosynthesis
Expected taxonomic range: Gammaproteobacteria
Key reactions: UDP-Gal:alpha-L-Fuc-(1,2)-beta-Gal-(1,3)-alpha-GalNAc-(1,3)-alpha-GalNAc-PP-Und alpha-(1,3III)-galactosyltransferase

Steps:
1. UDP-N-acetyl-α-D-glucosamine + di-trans,octa-cis-undecaprenyl phosphate => N-acetyl-α-D-glucosaminyldiphospho-ditrans,octacis-undecaprenol + UMP (EC 2.7.8.33; GLCNACPTRANS-RXN)
   enzyme: UDP-N-acetylglucosamine—undecaprenyl-phosphate N-acetylglucosaminephosphotransferase [Bacillus subtilis], encoded by tagO (BSU35530); inhibited by a tunicamycin; located in plasma membrane (sensu Gram-positive Bacteria)
   enzyme: UDP-N-acetylglucosamine—undecaprenyl-phosphate N-acetylglucosaminephosphotransferase [Escherichia coli], encoded by rfe (b3784); cofactors: Mg2+; activated by CHAPS; inhibited by a tunicamycin; located in inner membrane (sensu Gram-negative Bacteria), cell wall (sensu Gram-negative Bacteria)
   enzyme: UDP-N-acetylglucosamine—undecaprenyl-phosphate N-acetylglucosaminephosphotransferase [Staphylococcus aureus], encoded by tarO (X5EH87); inhibited by a tunicamycin
   enzyme: undecaprenyl-phosphate N-acetylglucosaminyl 1-phosphate transferase [Bacillus subtilis], encoded by tarO (Q3V4K4); inhibited by a tunicamycin
   enzyme: UDP-N-acetylglucosamine—undecaprenyl-phosphate N-acetylglucosaminephosphotransferase, gene not recorded
   enzyme: UDP-N-acetylglucosamine-undecaprenyl-phosphate N-acetylglucosaminephosphotransferase [Escherichia coli], encoded by wecA
2. N-acetyl-α-D-glucosaminyldiphospho-ditrans,octacis-undecaprenol => N-acetyl-α-D-galactosaminyldiphospho-ditrans,octacis-undecaprenol (EC 5.1.3.26; RXN-14572)
   enzyme: N-acetyl-α-D-glucosaminyl-diphospho-ditrans,octacis-undecaprenol 4-epimerase [Escherichia coli], encoded by gnu (Q4KXC7), gnu (Z3206)
3. UDP-N-acetyl-α-D-galactosamine + N-acetyl-α-D-galactosaminyldiphospho-ditrans,octacis-undecaprenol => N-acetyl-α-D-galactosaminyl-(1→3)-N-acetyl-α-D-galactosaminyldiphospho-ditrans,octacis-undecaprenol + UDP + H+ (EC 2.4.1.306; RXN-14560)
   enzyme: UDP-GalNAc:α-D-GalNAc-diphosphoundecaprenol α-1,3-N-acetylgalactosaminyltransferase [Escherichia coli], encoded by wbnH (P0DMP6); located in cytosol
4. UDP-α-D-galactose + N-acetyl-α-D-galactosaminyl-(1→3)-N-acetyl-α-D-galactosaminyldiphospho-ditrans,octacis-undecaprenol => β-D-galactosyl-(1→3)-N-acetyl-α-D-galactosaminyl-(1→3)-N-acetyl-α-D-galactosaminyldiphospho-ditrans,octacis-undecaprenol + UDP + H+ (EC 2.4.1.122; RXN-14561)
   enzyme: UDP-Gal:α-D-GalNAc-1,3-α-D-GalNAc-diphosphoundecaprenol β-1,3-galactosyltransferase [Escherichia coli], encoded by wbnJ (Q4KXC9); cofactors: Mn2+
5. GDP-β-L-fucose + β-D-galactosyl-(1→3)-N-acetyl-α-D-galactosaminyl-(1→3)-N-acetyl-α-D-galactosaminyldiphospho-ditrans,octacis-undecaprenol => α-L-fucosyl-(1→2)-β-D-galactosyl-(1→3)-N-acetyl-α-D-galactosaminyl-(1→3)-N-acetyl-α-D-galactosaminyldiphospho-ditrans,octacis-undecaprenol + GDP + H+ (EC 2.4.1.308; RXN-14562)
   enzyme: GDP-Fuc:β-D-Gal-1,3-α-D-GalNAc-R α-1,2-fucosyltransferase [Escherichia coli], encoded by wbnK (Q58YV9); cofactors: Mn2+
   enzyme: type 3 precursor disaccharide α-(1,2)-fucosyltransferase [Escherichia coli O127:B8], encoded by wbiQ (Q5J7C6); located in inner membrane (sensu Gram-negative Bacteria)
6. UDP-α-D-galactose + α-L-fucosyl-(1→2)-β-D-galactosyl-(1→3)-N-acetyl-α-D-galactosaminyl-(1→3)-N-acetyl-α-D-galactosaminyldiphospho-ditrans,octacis-undecaprenol => UDP + α-D-galactosyl-(1→3)-[α-L-fucosyl-(1→2)]-β-D-galactosyl-(1→3)-N-acetyl-α-D-galactosaminyl-(1→3)-N-acetyl-α-D-galactosaminyldiphospho-ditrans,octacis-undecaprenol + H+ (EC 2.4.1.309; RXN-14563)
   enzyme: UDP-Gal:α-L-Fuc-1,2-β-Gal-1,3-α-GalNAc-1,3-α-GalNAc-diphosphoundecaprenol α-1,3-galactosyltransferase [Escherichia coli], encoded by wbnI (Q5JBG6)
7. α-D-galactosyl-(1→3)-[α-L-fucosyl-(1→2)]-β-D-galactosyl-(1→3)-N-acetyl-α-D-galactosaminyl-(1→3)-N-acetyl-α-D-galactosaminyldiphospho-ditrans,octacis-undecaprenol + H+ [out] => α-D-galactosyl-(1→3)-[α-L-fucosyl-(1→2)]-β-D-galactosyl-(1→3)-N-acetyl-α-D-galactosaminyl-(1→3)-N-acetyl-α-D-galactosaminyldiphospho-ditrans,octacis-undecaprenol [out] + H+ (TRANS-RXN-436)
   enzyme: Escherichia coli O:86 antigen repeat unit flippase, gene not recorded
8. 2 α-D-galactosyl-(1→3)-[α-L-fucosyl-(1→2)]-β-D-galactosyl-(1→3)-N-acetyl-α-D-galactosaminyl-(1→3)-N-acetyl-α-D-galactosaminyldiphospho-ditrans,octacis-undecaprenol => Escherichia coli serotype O:86 O antigen + di-trans,octa-cis-undecaprenyl diphosphate + H+ (EC 2.4.99.-; RXN-22037)
   enzyme: Escherichia coli O:86 antigen polymerase, gene not recorded
   follows step 6

Genes (10): tagO, rfe, tarO, wecA, gnu, wbnH, wbnJ, wbnK, wbiQ, wbnI
